Organism: Thermotogales
Source: RegPrecise 3
Regulator type: RNA regulatory element
Genomes: Thermotoga neapolitana DSM 4359 (6 genes); Thermosipho melanesiensis BI429 (6 genes); Thermotoga lettingae TMO (5 genes); Thermosipho africanus TCF52B (6 genes)

Regulated gene orthologs, most conserved first:
- rplU (LSU ribosomal protein L21p): 4 of 4 genomes (CTN_1035, Tmel_1036, Tlet_1979, THA_1316)
- ysxB (FIG139598: Potential ribosomal protein): 4 of 4 genomes (CTN_1036, Tmel_1035, Tlet_1978, THA_1315)
- rpmA (LSU ribosomal protein L27p): 4 of 4 genomes (CTN_1037, Tmel_1034, Tlet_1977, THA_1314)
- rplM (LSU ribosomal protein L13p (L13Ae)): 4 of 4 genomes (CTN_1039, Tmel_1032, Tlet_1976, THA_1312)
- rpsI (SSU ribosomal protein S9p (S16e)): 4 of 4 genomes (CTN_1040, Tmel_1031, Tlet_1975, THA_1311)
- ribU (Substrate-specific component RibU of riboflavin ECF transporter): 3 of 4 genomes (CTN_1038, Tmel_1033, THA_1313)

Regulog: L21_leader - Thermotogales
Biological process: Ribosome biogenesis
Regulator family: RF00559
